A mathematical model


Rules and equations
- d(C)/dt = kf1 * L * R + k_x2 * D - (kr1 + kx2 * R + kt) * C
- d(D)/dt = kx2 * R * C - (k_x2 + k_x1 + ke) * D
- d(R)/dt = Vs + kr1 * C + (k_x2 + 2 * k_x1) * D + krec * Ri - (kf1 * L + kx2 * C + kt) * R
- d(Ri)/dt = kt * (R + C) - (krec + kdeg) * Ri
- R0 = R + C + R + 2 * ke / kt * (1 + krec / kdeg) * D
- signal = 2 * D / R0 / (kappaE + 2 * D / R0)
- kr1 = KD * kf1
- k_x1 = 0.01 * kr1

Parameters
C = 0 nanomolar; D = 0 nanomolar; R = 0 nanomolar; Ri = 0 nanomolar; kf1 = 0.1 second order rate constant; kx2 = 4.83 second order rate constant; k_x2 = 0.016 first order rate constant; ke = 0.1 first order rate constant; kt = 0.005 first order rate constant; krec = 0 first order rate constant; kdeg = 0.05 first order rate constant; Vs = 10 flux
L = 0.01 nanomolar; kappaE = 0.2; KD = 1 nanomolar

This is Haugh2004_hGH (BioModels MODEL0848676877).

Publication: PMID 15458315

This a model from the article:
Mathematical model of human growth hormone (hGH)-stimulated cell proliferation explains the efficacy of hGH variants as receptor agonists or antagonists.
Haugh JM. Biotechnol Prog 2004 Sep-Oct;20(5):1337-44 15458315 ,
Abstract:
Human growth hormone (hGH) is a therapeutically important endocrine factor that signals various cell types. Structurally and functionally, the interactions of hGH with its receptor have been resolved in fine detail, such that hGH and hGH receptor variants can be practically engineered by either random or rational approaches to achieve significant changes in the free energies of binding. A somewhat unique feature of hGH action is its homodimerization of two hGH receptors, which is required for intracellular signaling and stimulation of cell proliferation, yet the potencies of hGH mutants in cell-based assays rarely correlate with their overall receptor-binding avidities. Here, a mathematical model of hGH-stimulated cell signaling is posed, accounting not only for binding interactions at the cell surface but induction of receptor endocytosis and downregulation as well. Receptor internalization affects ligand potency by imposing a limit on the lifetime of an active receptor complex, irrespective of ligand-receptor binding properties. The model thus explains, in quantitative terms, the numerous published observations regarding hGH receptor agonism and antagonism and challenges the interpretations of previous studies that have not considered receptor trafficking as a central regulatory mechanism in hGH signaling.
This model was taken from the CellML repository and automatically converted to SBML.
The original model was: Haugh JM. (2004) - version02
The original CellML model was created by:
Lloyd, Catherine, May
The University of Auckland
The Bioengineering Institute